Activation of CTNNB1 by deubiquitinase UCHL3-mediated stabilization facilitates bladder cancer progression
Activation of CTNNB1 by deubiquitinase UCHL3-mediated stabilization facilitates bladder cancer progression. Tao Liu, et al. J Transl Med. 2023;21(8):656. PMC10517567, F8

Schematic of the UCHL3/CTNNB1 signaling pathway

Automatic matches of the figure's words to Homo sapiens gene names (unchecked): WIF1, DVL1, DVL2, GSK3B, APC, CTNNB1, UCHL3, PPP2CA, BCL9, LEF1, TLE2, TLE1, CCND1, CCND2, CCND3, MYC, FOSL1, JUN, ITCH
